fludarabine
Mus musculus, Comparative Toxicogenomics Database, MeSH C024352

Fludarabine results in increased expression of mRNA:
- Pparg (PMID 21352814)

Fludarabine results in increased expression of protein:
- Pparg (PMID 21352814)
